Level of organisation: Molecular
Cell type: hepatocyte
Component: process SREBP signaling pathway (GO:0032933), object sterol regulatory element-binding protein 1 (PR:000015611), action increased
Upstream events: Activation, SHP

Name: Inhibition, SREBP1c
Key event 878, AOP-Wiki

Part of:
- NFE2L2/FXR activation leading to hepatic steatosis (AOP 61, as key event)